Ethylmaleimide
organism not stated, Comparative Toxicogenomics Database, MeSH D005033

Ethylmaleimide results in decreased phosphorylation of protein:
- REL (PMID 11085954)

Interactions in context:
- Ethylmaleimide inhibits the reaction [Arsenic Trioxide promotes the reaction [PML protein binds to PML protein]] (PMID 20609355)
- Ethylmaleimide inhibits the reaction [Hydrogen Peroxide promotes the reaction [PML protein binds to PML protein]] (PMID 20609355)
